Pentose Phosphate Pathway in Escherichia coli O157:H7 str. EDL933
Subsystem of iZ_1308, a genome-scale metabolic model of Escherichia coli O157:H7 str. EDL933. It holds 12 reactions and 12 genes.

reaction | equation | compartment | EC | gene rule | PMID
G6PDH2r: Glucose 6-phosphate dehydrogenase | D-Glucose 6-phosphate + Nicotinamide adenine dinucleotide phosphate <=> 6-phospho-D-glucono-1,5-lactone + H+ + Nicotinamide adenine dinucleotide phosphate - reduced | cytosol | 1.1.1.363, 1.1.1.49 | zwf [Z2904] | -
PGL: 6-phosphogluconolactonase | 6-phospho-D-glucono-1,5-lactone + H2O => 6-Phospho-D-gluconate + H+ | cytosol | 3.1.1.31 | ybhE [Z0938] | -
EDD: 6-phosphogluconate dehydratase | 6-Phospho-D-gluconate => 2-Dehydro-3-deoxy-D-gluconate 6-phosphate + H2O | cytosol | 4.2.1.12 | edd [Z2903] | -
EDA: 2-dehydro-3-deoxy-phosphogluconate aldolase | 2-Dehydro-3-deoxy-D-gluconate 6-phosphate => Glyceraldehyde 3-phosphate + Pyruvate | cytosol | 4.1.2.14, 4.1.2.55 | eda [Z2902] | -
TALA: Transaldolase | Glyceraldehyde 3-phosphate + Sedoheptulose 7-phosphate <=> D-Erythrose 4-phosphate + D-Fructose 6-phosphate | cytosol | 2.2.1.2 | talA [Z3720] or talB [Z0008] | -
FBA3: Sedoheptulose 1,7-bisphosphate D-glyceraldehyde-3-phosphate-lyase | Sedoheptulose 1,7-bisphosphate <=> Dihydroxyacetone phosphate + D-Erythrose 4-phosphate | cytosol | 4.1.2.13 | fba [Z4263] | -
TKT2: Transketolase | D-Erythrose 4-phosphate + D-Xylulose 5-phosphate <=> D-Fructose 6-phosphate + Glyceraldehyde 3-phosphate | cytosol | 2.2.1.1 | tktB [Z3721] | -
TKT1: Transketolase | Alpha-D-Ribose 5-phosphate + D-Xylulose 5-phosphate <=> Glyceraldehyde 3-phosphate + Sedoheptulose 7-phosphate | cytosol | 2.2.1.1 | tktB [Z3721] | -
PFK_3: Phosphofructokinase (s7p) | ATP + Sedoheptulose 7-phosphate => ADP + H+ + Sedoheptulose 1,7-bisphosphate | cytosol | 2.7.1.11 | pfkA [Z5460] | -
GND: Phosphogluconate dehydrogenase | 6-Phospho-D-gluconate + Nicotinamide adenine dinucleotide phosphate => CO2 + Nicotinamide adenine dinucleotide phosphate - reduced + D-Ribulose 5-phosphate | cytosol | 1.1.1.44, 1.1.1.351 | gnd [Z3191] | -
RPE: Ribulose 5-phosphate 3-epimerase | D-Ribulose 5-phosphate <=> D-Xylulose 5-phosphate | cytosol | 5.1.3.1 | rpe [Z4739] | -
RPI: Ribose-5-phosphate isomerase | Alpha-D-Ribose 5-phosphate <=> D-Ribulose 5-phosphate | cytosol | 5.3.1.6 | rpiA [Z4252] | -